Organism: Pseudomonas aeruginosa PAO1
Location: Cytoplasmic
General function: cellular protein metabolic process, translation
Specific function: structural constituent of ribosome

Protein: 50S ribosomal protein L22 (rplV, PA4258)